hydroquinone
Ovis aries, Comparative Toxicogenomics Database, MeSH C031927

Effects on cell and tissue processes:
- hydroquinone results in decreased alditol:NADP+ 1-oxidoreductase activity, in Kidney (PMID 28557170)
